Pathway figure: Parkin beyond Parkinson’s Disease—A Functional Meaning of Parkin Downregulation in TDP-43 Proteinopathies
Paper: Parkin beyond Parkinson’s Disease—A Functional Meaning of Parkin Downregulation in TDP-43 Proteinopathies. Katarzyna Gaweda-Walerych, et al. Cells. 2021 Dec;10(12):3389. PMC8699658, F2
Text mining of the figure suggests these Homo sapiens genes: PRKN, PINK1, TARDBP, CD160, B3GAT1

Caption: Schematic representation of parkin functional depletion grades. (A) Biallelic PARK2 and PARK6 mutations cause either complete lack of their respective proteins (parkin or PINK1) or their enzymatic activity, eventually causing early onset Parkinson’s disease. (B) Single heterozygous PARK2 and PARK6 mutations with partial lack of functional parkin or PINK1 are rarely found in symptomatic patients with PD and have mainly subclinical effects. (C) TDP-43 loss-of-function has been consistently observed to cause parkin downregulation, whilst the contribution of TDP-43 gain-of-function to parkin/PINK1 pathway deregulation requires more research (discussed in ; see also Table 1).
